Receptor: GABRR2
Organism: Homo sapiens
Protein name: Gamma-aminobutyric acid receptor subunit rho-2

Ligands in cell-cell communication lists:
1. gamma-Aminobutyric acid: listed by MetaLinksDB; metabolite activation; score 973